# N7-Methylguanosine 5'-diphosphate
KEGG compound C20183
Also called: N7-Methyl-GDP

Properties
Formula: C11H18N5O11P2
Exact mass: 458.0478
Mol weight: 458.24

Reactions
m7G(5')pppR-mRNA + H2O <=> N7-Methylguanosine 5'-diphosphate + 5'-Phospho-[mRNA] (R10815, EC 3.6.1.62)

Cross-references
CAS: 104809-16-7
PubChem: 163311926
PDB-CCD: IC5[PDBj] M7G[PDBj]
